Relations of Homo sapiens MIR3620 in Comparative Toxicogenomics Database, through Pathway Commons

MIR3620 is affected by 17beta-estradiol [PMID 30328349]; zearalenone [PMID 36828454].